Organism: Lactococcus lactis subsp. cremoris (strain SK11)

Member: Bifunctional protein GlmU, gene glmU (LACR_2079), UniProt Q02WW6, EC 2.7.7.23, 2.3.1.157
  alpha-D-glucosamine 1-phosphate + acetyl-CoA = N-acetyl-alpha-D-glucosamine 1-phosphate + CoA + H(+) [RHEA:13725]
  N-acetyl-alpha-D-glucosamine 1-phosphate + UTP + H(+) = UDP-N-acetyl-alpha-D-glucosamine + diphosphate [RHEA:13509]
  Cofactors: Mg(2+)
  Location: Cytoplasm
  Function: Catalyzes the last two sequential reactions in the de novo biosynthetic pathway for UDP-N-acetylglucosamine (UDP-GlcNAc). The C-terminal domain catalyzes the transfer of acetyl group from acetyl coenzyme A to glucosamine-1-phosphate (GlcN-1-P) to produce N-acetylglucosamine-1-phosphate (GlcNAc-1-P), which is converted into UDP-GlcNAc by the transfer of uridine 5-monophosphate (from uridine 5-triphosphate), a reaction catalyzed by the N-terminal domain.
  Evidence for the pathway: by sequence model

Pathway: LPS lipid A biosynthesis (bacterial outer membrane biogenesis) in Lactococcus lactis subsp. cremoris (strain SK11).
